# Divinyl chlorophyllide a <=> Divinylchlorophyll a
KEGG reaction R06287

[Equation]
Divinyl chlorophyllide a <=> Divinylchlorophyll a

[Compounds]
  Divinyl chlorophyllide a (C11832, C35H32MgN4O5)
  Divinylchlorophyll a (C11850, C55H70MgN4O5)

[Substrate-product pairs]
  Divinyl chlorophyllide a / Divinylchlorophyll a (RC00020)

[Pathways]
  Porphyrin metabolism (map00860)

[Comment]
  unclear reaction
